HMGCR (Homo sapiens): relations recorded in HumanCyc
Pathway Commons derived these pairs by rule from the database's reactions. Any PMIDs belong to those reactions, and may not test the pair.

HMGCR catalyses a step that follows the step catalysed by AUH [PMID 10698924, 11738050].
HMGCR catalyses a step that precedes the step catalysed by AACS [PMID 1967820, 6833883, 7061490, 10698924, 10843999, 12623130 and 4 more]; ABHD14B [PMID 10698924, 31478652]; ACAA1 [PMID 2991281, 6766863, 8584017, 10698924, 11330072]; ACAA2 [PMID 2991281, 8584017, 10698924, 18371312]; ACLY [PMID 1371749, 1967820, 2295639, 6833883, 10698924, 17015489 and 8 more]; ACSBG1 [PMID 1967820, 10698924, 10954726, 12975357, 16371355]; ACSBG2 [PMID 1967820, 6833883, 10698924, 10954726, 12975357, 16371355 and 4 more]; ACSF3 [PMID 10698924, 21846720]; ACSL1 [PMID 1531127, 1967820, 2991281, 6833883, 9784915, 10479480 and 7 more]; ACSL3 [PMID 1531127, 1967820, 2991281, 6833883, 9784915, 10479480 and 11 more]; ACSL6 [PMID 1967820, 10548543, 10698924, 15655248, 17379924, 17681178]; ACSM1 [PMID 10434065, 10698924, 11470804]; ACSM3 [PMID 10698924]; ACSM4 [PMID 10698924]; ACSM5 [PMID 10698924]; ACSM6 [PMID 10698924]; ACSS1 [PMID 10698924]; ACSS2 [PMID 1967820, 6833883, 10698924, 10843999, 12623130, 17015489 and 1 more]; ACSS3 [PMID 10698924]; ALDH1B1 [PMID 10698924]; ALDH3A1 [PMID 6833883, 6884990, 10698924, 12810727, 17015489, 18216769]; ALDH3B1 [PMID 6833883, 6884990, 10698924, 12810727, 17015489, 18216769]; ALDH3B2 [PMID 6833883, 6884990, 10698924, 12810727, 17015489, 18216769]; ALDH6A1 [PMID 1527093, 10698924, 10947204]; BCKDHA [PMID 2365818, 3718468, 9621512, 10698924].
HMGCR catalyses a step that precedes the step catalysed by BCKDHB [PMID 2365818, 3718468, 9621512, 10698924]; CPT1A [PMID 44, 3955080, 6833883, 7551818, 7977144, 8214594 and 33 more]; CPT1B [PMID 44, 3955080, 6833883, 7551818, 7977144, 8214594 and 33 more]; CPT1C [PMID 44, 3955080, 6833883, 7551818, 7977144, 8214594 and 32 more]; CPT2 [PMID 44, 1528846, 3955080, 6833883, 7551818, 7977144 and 33 more]; DBT [PMID 2365818, 3718468, 9621512, 10698924]; DHTKD1 [PMID 10698924, 23141293]; DLD [PMID 2365818, 3718468, 9621512, 10698924]; HADHB [PMID 2991281, 7639525, 8584017, 10698924]; SCP2 [PMID 10698924, 10706581]; SLC27A2 [PMID 1967820, 2991281, 6833883, 9784915, 10198260, 10479480 and 12 more]; SLC27A4 [PMID 9, 2009, 6833883, 10518211, 10698924, 12856180 and 8 more]; SLC27A5 [PMID 1967820, 2991281, 6639941, 6833883, 10479480, 10698924 and 8 more].